KCND1 (Homo sapiens): relations recorded in Comparative Toxicogenomics Database
Pathway Commons computed the links between genes from records about chemicals. Many just mean that two genes share a chemical or a treatment in the cited papers.

KCND1 has its expression controlled by TGFB1 [PMID 30165855].
KCND1 is affected by 17beta-estradiol [PMID 30165855]; CGP 52608 [PMID 28238834]; acrylamide [PMID 32763439]; aristolochic acid A [PMID 33212167]; benzene-1,2,4-triol [PMID 17572062]; benzo[a]pyrene [PMID 27901495]; bis(2-ethylhexyl) phthalate [PMID 31163220]; cisplatin [PMID 27392435]; ozone [PMID 35430440]; silicon dioxide [PMID 25895662]; sodium arsenite [PMID 22714537]; sulforaphane [PMID 31838189]; tris(2-butoxyethyl) phosphate [PMID 29024780]; urethane [PMID 28818685]; valproic acid [PMID 29154799].
KCND1 is in a complex with RORA.